Possible Homo sapiens genes, matched automatically to the figure's text: NFKB1, RELA, SYT1, GORASP1, WNK1, MAPK1, MAPK3, MAPK11, MAPK12, MAPK13, MAPK14, MAPK8, MAPK9, MAPK10, EPHB2, CRK, AIMP2, GRAP2, AHSA1, POLDIP2, MUC5AC, AQP5

Caption: Mechanism underlying the effects of linarin on human airway epithelial cells in response to histamine stimulation. Linarin inhibited histamine‐induced activation of NF‐κB and MAPK pathways in human nasal and bronchial epithelial cells, which contributed to its effects on cytokine secretion, MUC5AC upregulation, and AQP5 downregulation
Paper: In Vitro Evaluation of the Inhibitory Effects of Linarin on Histamine‐Induced Expression of Proinflammatory Cytokines, Mucin 5AC, and Aquaporin 5 in Human Nasal and Bronchial Epithelial Cells. Xin‐Jing Mi, et al. Kaohsiung J Med Sci. 2026 Mar;42(3). PMC12955925, F7
Pathway figure: Mechanism underlying the effects of linarin on human airway epithelial cells in response to histamine stimulation
